Organism: Granulibacter bethesdensis (strain ATCC BAA-1260 / CGDNIH1)

Member: Cobyric acid synthase, gene cobQ (GbCGDNIH1_0654), UniProt Q0BUF0
  Function: Catalyzes amidations at positions B, D, E, and G on adenosylcobyrinic A,C-diamide. NH(2) groups are provided by glutamine, and one molecule of ATP is hydrogenolyzed for each amidation.
  Evidence for the pathway: by sequence model

Pathway: adenosylcobalamin biosynthesis (cofactor biosynthesis) in Granulibacter bethesdensis (strain ATCC BAA-1260 / CGDNIH1).
